Pathway: glycerophospholipid metabolism
Organism: Frankia casuarinae (strain DSM 45818 / CECT 9043 / HFP020203 / CcI3)

Class: Membrane lipid metabolism

Member: Glycerol-3-phosphate dehydrogenase [NAD(P)+], gene gpsA (Francci3_3614), UniProt Q2J6X6, EC 1.1.1.94
  dihydroxyacetone phosphate + NADH + H(+) => sn-glycerol 3-phosphate + NAD(+) [RHEA:11092]
  dihydroxyacetone phosphate + NADPH + H(+) => sn-glycerol 3-phosphate + NADP(+) [RHEA:11096]
  Location: Cytoplasm
  Evidence for the pathway: by sequence model
